Pathway figure: CENP-50 function in the centromere
Paper: The Constitutive Centromere Component CENP-50 Is Required for Recovery from Spindle Damage . Yukinori Minoshima, et al. Mol Cell Biol. 2005 Dec;25(23):10315-10328. PMC1291240, FIG. 7
Automatic matches of the figure's words to Homo sapiens gene names (unchecked): KIF22, BUB1B, SUMO3, SMC1A, CENPH, CENPF, CENPE, CENPU, SUGT1, PSEN2, CENPC, BUB1, MAD2L1, ZW10, PSEN1, BUB3, PAFAH1B1, DCTN2

Caption: Model of CENP-50 function in the centromere. When cells progress through the cell cycle without problems, CENP-50 is dispensable for chromosome segregation. However, when problems such as spindle abnormalities or kinetochore defects occur during mitosis, cell cycle progression is arrested due to activation of a mitotic checkpoint pathway. At this point, CENP-50 promotes sister chromatid adhesion and prevents premature sister chromatid separation. We propose that CENP-50 functions as a backup mechanism to prevent chromosome abnormalities during delay due to activation of mitotic checkpoints. If this backup system is disrupted, the cells remain in mitosis for a prolonged period and eventually die.
